Target: FAM117A
Organism: Homo sapiens
Identifier: Q9C073
Protein name: Protein FAM117A

Regulation collected from pathway and interaction resources:
1. FOXP3 (Forkhead box protein P3) regulates transcription of FAM117A [HTRIdb; PMID 20554955]

Intercellular roles and location: intracellular